Pathway figure: Tumor microenvironment in EGFR-addicted NSCLC
Paper: Targeting Immunometabolism Mediated by CD73 Pathway in EGFR-Mutated Non-small Cell Lung Cancer: A New Hope for Overcoming Immune Resistance. Anna Passarelli, et al. Front Immunol. 2020;11:1479. PMC7371983, F1

Caption: The tumor microenvironment in EGFR-addicted NSCLC. EGFR-mutated NSCLC is typically characterized by an “uninflamed” tumor microenvironment, immunological tolerance, and weak immunogenicity. Recently, it was suggested that the over-expression of CD39/CD73—adenosine signaling also induces an immunosuppressive TME. Indeed, CD39/CD73 ectonucleotidases are widely expressed by lung cancer cells and induce the high extracellular production and release of immunosuppressive adenosine that shapes the activity of innate and adaptive immune system cells and endothelial cells in TME. Specifically, the activation of CD39 induces the de-phosphorylation of ATP to ADP and, subsequently, to AMP, while CD73 catalyzes the hydrolysis of AMP into adenosine and phosphate. By binding the A2A adenosine receptor A2AR, the most common receptor subtype expressed by both adaptive and innate immunity, extracellular adenosine induces inhibitory signals in TME that restrain the activity of immune system cells, promoting growth and survival of EGFR-mutated lung cancer cells. In addition, exosomes derived by tumor cells also contribute to modulate immunosuppression by influencing PD-L1+/CD73+ expression and extracellular adenosine release. EGFR, Epidermal growth factor receptor; Tregs, T regulatory T-cells; MHC, Major histocompatibility complex; PD-1, Programmed cell death protein; CTLA-4, Cytotoxic T lymphocyte antigen-4; MDSCs, Myeloid-derived suppressor cells; TCR, T-cell receptor; VEGF, Vascular endothelial growth factor; IL, Interleukin; M2, Macrophages 2; ATP, Adenosine triphosphate; ADP, Adenosine diphosphate; AMP, Adenosine monophosphate; CCL2, C-C motif chemokine ligand 2; FoxP3, forkhead box P3.
